xanthine dehydrogenase small subunit
KEGG ortholog K13481
Symbol: xdhA
EC: 1.17.1.4

Reactions catalysed:
- Hypoxanthine + NAD+ + H2O <=> Xanthine + NADH + H+ (R01768)
- Xanthine + NAD+ + H2O <=> Urate + NADH + H+ (R02103)

Pathways:
- Purine metabolism (map00230)
- Metabolic pathways (map01100)
- Microbial metabolism in diverse environments (map01120)
- Nucleotide metabolism (map01232)

Modules:
- Purine degradation, xanthine => urea (M00546)
- Adenine ribonucleotide degradation, AMP => Urate (M00958)
- Guanine ribonucleotide degradation, GMP => Urate (M00959)

Functional classification:
- Enzymes > 1. Oxidoreductases > 1.17  Acting on CH or CH2 groups > 1.17.1  With NAD+ or NADP+ as acceptor > 1.17.1.4  xanthine dehydrogenase

Genes in model organisms:
- Pseudomonas aeruginosa PAO1: xdhA

Cross-references:
- COG: COG4630
- GO: 0004854

References:
- Leimkuhler S and Klipp W. Role of XDHC in Molybdenum cofactor insertion into xanthine dehydrogenase of Rhodobacter capsulatus. J Bacteriol 181:2745-51 (1999) doi:10.1128/JB.181.9.2745-2751.1999
